Automatic matches of the figure's words to Homo sapiens gene names (unchecked): SH3PXD2A, IK, DYRK3, CUTC, SEMA6A, POU2F2, SLC22A2

Caption: TMAO的产生与代谢通路Figure 1 Generation and metabolic pathway of TMAO
Paper: 肠源性氧化三甲胺介导心脏骤停后综合征多器官损伤的机制. 轩逸 龚, et al. Zhong Nan Da Xue Xue Bao Yi Xue Ban. 2026 Apr 28;51(4). PMC13305673, F1
Pathway figure: 肠源性氧化三甲胺介导心脏骤停后综合征多器官损伤的机制
